Candidate Homo sapiens genes, from OCR of the figure and alias matching: CFL2, RHOD, CFL1, DSTN, GUCY2D, LARGE1, CDH5, LIMK1, ROCK1, ROCK2, CALM1

Caption: A. The opening of paracellular pathways: cytoskeletal rearrangements and related signaling in endothelial cells. B. The transcellular pathway of BBB leakage. ADF: actin-depolymerizing factor; CaM: calmodulin; LIMK: LIM kinase; MLC: myosin light chain; MLCK: MLC kinase; MLCP: MLC phosphatase; MMP: matrix metallopeptidase; ROCK: Rho kinase TESK1: testicular protein kinase 1.
Paper: Cerebral Vascular Disease and Neurovascular Injury in Ischemic Stroke. Xiaoming Hu, et al. Circ Res. ;120(3):449-471. PMC5313039, Figure 4
Pathway figure: Cerebral Vascular Disease and Neurovascular Injury in Ischemic Stroke
